Ank3 (MGI:MGI:88026)
Organism: Mus musculus
Type: Gene Ontology causal activity model

Annotated activities:
- Ank3 acts causally upstream of or within protein localization to axon (input Trim46) [mutant phenotype: PMID 26671463]
- Ank3 acts causally upstream of or within synapse organization [mutant phenotype: PMID 15479642]
- Ank3 acts causally upstream of or within axon guidance [mutant phenotype: PMID 15479642]
- Ank3 has protein binding; input Camk2d; occurs in heart [physical interaction: PMID 20877009]
- Ank3 has protein binding; input Sptbn4; occurs in heart [physical interaction: PMID 20877009]
- Ank3 has protein binding; input Hook1; occurs in cerebellum [physical interaction: PMID 15823567]
Other statements:
- Ank3 (located in axon initial segment (part of Purkinje cell)) [direct assay: PMID 20877009]
- Ank3 (located in axon initial segment) [direct assay: PMID 26671463]
- Ank3 (located in axon) [direct assay: PMID 15479642]
- Ank3 (located in intercalated disc (part of cardiac muscle cell)) [direct assay: PMID 20877009]
- Ank3 (located in intercalated disc) [direct assay: PMID 26187182]
- Ank3 (located in membrane) [direct assay: PMID 7615634]
- Ank3 (located in paranode region of axon (part of sciatic nerve)) [direct assay: PMID 20188654]
- Ank3 (located in synapse) [direct assay: PMID 10995443]